Organism: Mus musculus

Receptors in cell-cell communication lists:
1. Jaml (Junctional adhesion molecule-like): listed by OmniPath ligrecextra; PMID 32589946
2. Tgfbr2 (TGF-beta receptor type-2): listed by NicheNet v1; predicted

Ligand: Cd320
Protein name: CD320 antigen